Pathway: L-proline biosynthesis
Organism: Natronomonas pharaonis (strain ATCC 35678 / DSM 2160 / CIP 103997 / JCM 8858 / NBRC 14720 / NCIMB 2260 / Gabara) (Halobacterium pharaonis)

Class: Amino-acid biosynthesis

Sub-pathway: L-glutamate 5-semialdehyde from L-glutamate
Step 1 of 2: Glutamate 5-kinase, gene proB (NP_3976A), UniProt Q3IP73, EC 2.7.2.11
  L-glutamate + ATP = L-glutamyl 5-phosphate + ADP [RHEA:14877]
  Location: Cytoplasm
  Function: Catalyzes the transfer of a phosphate group to glutamate to form L-glutamate 5-phosphate.
  Evidence for the pathway: by sequence model
Step 2 of 2: Gamma-glutamyl phosphate reductase, gene proA (NP_3978A), UniProt Q3IP72, EC 1.2.1.41
  L-glutamate 5-semialdehyde + phosphate + NADP(+) = L-glutamyl 5-phosphate + NADPH + H(+) [RHEA:19541]
  Location: Cytoplasm
  Function: Catalyzes the NADPH-dependent reduction of L-glutamate 5-phosphate into L-glutamate 5-semialdehyde and phosphate. The product spontaneously undergoes cyclization to form 1-pyrroline-5-carboxylate.
  Evidence for the pathway: by sequence model
